Reaction catalysed:
- salicylate + holo-[ACP] + ATP = salicyl-[ACP] + AMP + diphosphate
Rhea reactions: salicylate + holo-[ACP] + ATP = salicyl-[ACP] + AMP + diphosphate (RHEA:61648)
Cofactors recorded on its proteins: pantetheine 4'-phosphate (1)
Pathways recorded on its proteins:
- Siderophore biosynthesis (2)
- Antifungal biosynthesis (2)
- Siderophore biosynthesis; pseudomonine biosynthesis (1)

Swiss-Prot proteins (3 in 3 organisms):
- Pseudomonas aeruginosa (strain ATCC 15692 / DSM 22644 / CIP 104116 / JCM 14847 / LMG 12228 / 1C / PRS 101 / PAO1): pchD (Q9HWG3)
- Pseudomonas aeruginosa (strain UCBPP-PA14): pchD (A0A0H2ZF83)
- Pseudomonas entomophila (strain DSM 28517 / CCUG 61470 / CECT 7985 / L48): pmsE (Q1IAK8)

This is EC 6.2.1.61, salicylate--[aryl-carrier protein] ligase.
Class: Ligases (EC 6.-.-.-) > Forming carbon-sulfur bonds (EC 6.2.-.-) > Acid--thiol ligases (EC 6.2.1.-)
Comments:
- The enzyme catalyzes the activation of salicylate to (salicyl)adenylate, followed by the transfer of the activated compound to the free thiol of a phosphopantetheine arm of an aryl-carrier protein, which is often a domain of a larger non-ribosimal peptide synthase.
- The PmsE enzyme is involved in pseudomonine biosynthesis and transfers the activated salicylate first to itself, and then to a PmsG protein.
- The PchD enzyme is involved in pyochelin biosynthesis and transfers the activated salicylate directly to the PchE protein.
